Pathway figure: Optimizing the Use of Current Treatments and Emerging Therapeutic Approaches to Achieve Therapeutic Success in Patients with Inflammatory Bowel Disease
Paper: Optimizing the Use of Current Treatments and Emerging Therapeutic Approaches to Achieve Therapeutic Success in Patients with Inflammatory Bowel Disease. Hiroshi Nakase. Gut Liver. 2020 Jan;14(1):7-19. PMC6974326, F5
Candidate Homo sapiens genes, from OCR of the figure and alias matching: TPMT, HPRT1

Caption: Metabolic pathway of thiopurines.6-MMP, 6-methyl-mercaptopurine; 6-meTIMP, 6-methyl-thioinosine monophosphate; TPMT, thiopurine S-methyl transferase; AZA, azathioprine; 6-MP, 6-mercaptopurine; 6-TIMP, 6-thioinosine monophosphate; 6-TGN, 6-thioguanine nucleotides; HPRT, hypoxanthine phosphoribosyl transferase; XO, xanthine oxidase; 6-TU, 6-thiouric acid; 6-TGMP, 6-thioguanosine monophosphate; 6-TGDP, 6-thioguanine diphosphate; 6-TGTP, 6-thioguanosine triphosphate. Modified from Nakase H. To master the optimal therapy for ulcerative colitis. Tokyo: Igakutokangosha Co., Ltd., 2018, with permission.
